Organism: Homo sapiens
Source: Matrisome, mainclass

Members (17):
ADAM5, ANXA2P2, BPIFA4P, CLEC20A, CTSL3P, EGFEM1P, J3QLI8, J3QRG1, K7ELK1, K7ELR2, K7ENS7, LPAL2, OGFOD3, OVOS1, Q6UY13, SERPINA13P, TNXA

Category: Retired